S-nitrosocysteine
Homo sapiens, Comparative Toxicogenomics Database, MeSH C021315

Interactions in context:
- S-nitrosocysteine inhibits the reaction [Isoproterenol affects the localization of ARRB2 protein] (PMID 17482545)
- S-nitrosocysteine inhibits the reaction [SIRT1 protein results in decreased cleavage of CASP3 protein] (PMID 24451382)
- S-nitrosocysteine inhibits the reaction [SIRT1 protein results in decreased acetylation of TP53 protein] (PMID 24451382)
